Organism: Homo sapiens
Category: Metabolic

Summary
Carteolol is metabolized in the liver by Cytochrome P450 2D6. The product of this reaction is 8-Hydroxycarteolol which is transported into the blood by a member of the Organo anion transporter family. (DrugBank)

Proteins
Solute carrier organic anion transporter family member 1A2 (SLCO1A2, P46721); Cytochrome P450 2D6 (CYP2D6, P10635)

Compounds and other labels in the diagram
Carteolol

References
PMID 29126136

Pathway: Carteolol Metabolic Pathway (PW125904)